Identification of anticancer drugs for hepatocellular carcinoma through personalized genome‐scale metabolic modeling
Identification of anticancer drugs for hepatocellular carcinoma through personalized genome‐scale metabolic modeling. Rasmus Agren, et al. Mol Syst Biol. 2014 Mar 28;10(3):721. PMC4017677, F6

l‐Carnitine and metabolites in the l‐carnitine biosynthetic pathway, as well as two essential amino acids, lysine and methionine, necessary for the synthesis of l‐carnitine were identified through our modeling approach. The analogs of l‐carnitine were proposed as antimetabolites for the treatment of HCC patients and the predicted consequence of the use of an l‐carnitine antimetabolite is presented. l‐Carnitine antimetabolites may result in reduced β‐oxidation, de novo synthesis of fatty acids, and eventually may suppress or kill the growth of the HCC tumor. The abbreviations and the detailed explanations for the metabolites as well as the associated genes for each reaction are presented in HMR 2.0.
